EC 2.3.1.23: 1-acylglycerophosphocholine O-acyltransferase (BRENDA) (part 1 of 8)
Reaction: acyl-CoA + 1-acyl-sn-glycero-3-phosphocholine = CoA + 1,2-diacyl-sn-glycero-3-phosphocholine
Class: Transferases > Acyltransferases > Transferring groups other than aminoacyl groups
Synonyms: 1-acyl-sn-glycero-3-phosphocholine acyltransferase, 1-acylglycerophosphocholine acyltransferase, 1-AGPAT7, acetyl-CoA:1-O-alkyl-sn-glycero-3-phosphocholine acetyltransferase, acyl coenzyme A-monoacylphosphatidylcholine acyltransferase, acyl-CoA:1-acyl-glycero-3-phosphocholine transacylase, acyl-CoA:glycerophosphocholine acyltransferase, acyl-CoA:lysophosphatidylcholine acyltransferase, acyl-CoA:lysophosphatidylethanolamine acyltransferase 2, acyl-CoA:lysophospholipid acyltransferase, acyltransferase, lysolecithin, AGPAT7, AYTL1, AYTL2, AYTL3, CF3, GPCAT, LPAT, LPCAT, LPCAT1, LPCAT2, LPCAT3, LPCAT4, LPEAT2, LPGAT1, lung-type acyl-CoA:lysophosphatidylcholine acyltransferase 1, lyso-PAF acetyltransferase, lyso-PC acyltransferase, lyso-PC acyltransferase 1, lyso-phosphatidylcholine acyltransferase 1, lysolecithin acyltransferase, lysoPC acyltransferase, lysophosphatide acyltransferase, lysophosphatidylcholine acyltransferase, lysophosphatidylcholine acyltransferase 1, lysophosphatidylcholine acyltransferase 3, lysophosphatidylcholine acyltransferase 4, lysophosphocholine acyltransferase 1, lysophosphocholine acyltransferase 2, lysophosphocholine acyltransferase 3, lysophosphocholine acyltransferase 4, lysophospholipid acyltransferase, lysophospholipid acyltransferases, mboa-6, MBOAT protein Nes, MBOAT5, membrane-bound O-acyltransferase 5, PCAT1, PCAT2, PGAT, YALI0E16797g, yeast tafazzin, Ypr140wp
KEGG pathways: Ether lipid metabolism; Glycerophospholipid metabolism
MetaCyc pathways: arachidonate biosynthesis I (6-desaturase, lower eukaryotes); dimorphecolate biosynthesis; docosahexaenoate biosynthesis I (lower eukaryotes); hydroxylated fatty acid biosynthesis (plants); icosapentaenoate biosynthesis I (lower eukaryotes); linoleate biosynthesis I (plants); phosphatidate biosynthesis (yeast); phosphatidylcholine acyl editing; phosphatidylcholine biosynthesis VII; phospholipid remodeling (phosphatidate, yeast); phospholipid remodeling (phosphatidylcholine, yeast); phospholipid remodeling (phosphatidylethanolamine, yeast); ricinoleate biosynthesis

Protein:
- Rattus norvegicus, Oryctolagus cuniculus, Mus musculus, Bos taurus, Cavia porcellus, Mesocricetus auratus, Sus scrofa, Mammalia, Saccharomyces cerevisiae, Homo sapiens, Allium ampeloprasum, Helianthus annuus, Drosophila melanogaster, Carthamus tinctorius [Yamashita 1981, Koshlukova 1992, Estrada 1985, Estrada 1984, Gavino 1982, Waku 1977, Lands 1965, Choy 1992, Needleman 1985, Arche 1987, Deka 1986, Sanjanwala 1988, Sanjanwala 1989, Baker 1981, Arthur 1987, Hill 1968, Holub 1980, Van den Bosch 1967, Yamashita 1975, Miki 1977, Holub 1979, Renooij 1981, Yamashita 1973, Ezaki 1994, Alberghina 1995]
- further papers [Kerkhoff 1996, Fyrst 1996, Choy 1997, Castagnet 1997, Richard 1998, Gehring 1998, Kerkhoff 1998, Akermoum 2000, Rusnak 2000, Akermoun 2002, Chambers 2004, Testet 2005, Neville 2005, Jackson 2004, Yang 2004, Drecktrah 2003, Chambers 2005, Zhao 2008, Cheng 2009, Perez-Chacon 2010, Steinhauer 2009, Jackson 2008, Zou 2011, Yamazaki 2013, Lager 2015]
- C57BL/10J; Mus musculus, Mus musculus C57BL/10J [Wise 1980]
- L. cv jet Neuf; Brassica napus [Furukawa-Stoffer 2003]
- OC-2; Saccharomyces cerevisiae, Saccharomyces cerevisiae OC-2 [Yamada 1977]
- calf; Bos taurus [Weltzien 1979]
- cv. Suneson; Camelina sativa [Klinska 2019]
- female BALb/c; Mus musculus, Mus musculus BALB/c [Renooij 1981]
- isozymes LPCAT1 and LPCAT2; Linum usitatissimum [Pan 2015]
- leek; Allium ampeloprasum [Akermoun 2002]
- male Wistar; Rattus norvegicus [Bouroudian 1988, Hasegawa-Sasaki 1980, Iritani 1984, Momchilova 1991]
- potato; Solanum tuberosum [Testet 1996]
- rainbow trout; Oncorhynchus mykiss [Livermore 1988]
- sunflower; Helianthus annuus [Fraser 2000]
- ALE1 (Q08548); Saccharomyces cerevisiae [Jasieniecka-Gazarkiewicz 2016]
- At1g78690 (Q9ZV87); Arabidopsis thaliana [Moncada 2017]
- Lpcat1 (Q1HAQ0); Rattus norvegicus [Chen 2006]
- Lpcat1 (Q1HAQ0) (Sprague-Dawley rats); Rattus norvegicus [Nakanishi 2006]
- Lpcat1 (Q3TFD2); Mus musculus, Mus musculus FVB/N [Nakanishi 2006, Chen 2006, Jackson 2008, Lin 2015, Akagi 2016]
- Lpcat1 (Q3TFD2) (isoform LPCAT1); Mus musculus [Bridges 2010]
- Lpcat1 (Q3TFD2), Lclat1 (Q3UN02), Lpcat3 (Q91V01); Mus musculus [Kawana 2019]
- Lpcat1 (Q3TFD2), Lpcat2 (Q8BYI6), Lpcat3 (Q91V01); Mus musculus [Kita 2019]
- Lpcat1 (Q3TFD2), Lpcat2 (Q8BYI6), Mboat2 (Q8R3I2), Lpcat3 (Q91V01); Mus musculus [Shindou 2009]
- Lpcat1 (Q3TFD2), Lpcat4 (Q6NVG1), Lpcat2 (Q8BYI6); Mus musculus [Soupene 2008]
- LPCAT1 (Q8NF37); Homo sapiens [Harayama 2009, Mansilla 2009, Jackson 2008, Kawana 2019, Akagi 2016, Beilstein 2017]
- LPCAT2 (Q7L5N7), LPCAT1 (Q8NF37) (LPCAT2 (Q7L5N7): isoform PCAT2; LPCAT1 (Q8NF37): isoform PCAT1); Homo sapiens [Moessinger 2011]
- Lpcat2 (Q8BYI6); Mus musculus [Morimoto 2010]
- LPCAT2 (Q9CAN8); Arabidopsis thaliana [Jasieniecka-Gazarkiewicz 2016]
- LPCAT3 (Q6P1A2); Homo sapiens [Kazachkov 2008, Matsuda 2008, Gijon 2008, Jain 2009, Du 2019, Singh 2017]
- LPCAT3 (Q6P1A2) (LPCAT3, one of four isozymes, gene LPCAT3); Homo sapiens [Taniguchi 2015]
- LPCAT3 (Q6P1A2) (gene LPCAT3; gene LPCAT3); Homo sapiens [Ishibashi 2013]
- LPCAT3 (Q6P1A2), MBOAT2 (Q6ZWT7), LPCAT2 (Q7L5N7), LPCAT1 (Q8NF37); Homo sapiens [Shindou 2009]
- Lpcat3 (Q91V01); Mus musculus [Singh 2017]
- LPCAT4 (Q643R3); Homo sapiens [Cao 2008]
- Lpcat4 (Q6NVG1); Mus musculus [Shindou 2017]
- Lpcat4 (Q6NVG1) (enzyme complex); Mus musculus [Eto 2020]
- mboa-6 (O01925); Caenorhabditis elegans [Matsuda 2008]
- Prdx6 (O08709); Mus musculus, Mus musculus C57BL/6J [Fisher 2016]
- Prdx6 (O35244); Rattus norvegicus [Fisher 2016]
- PRDX6 (P30041); Homo sapiens [Fisher 2016]
- Rabgap1 (A2AWA9), Lpcat3 (Q91V01); Mus musculus [Hishikawa 2008]
- YALI0_E16797g (Q6C5M4); Yarrowia lipolytica, Yarrowia lipolytica ATCC 20362 [Zhang 2012]

Reaction and mechanism:
- acyl-CoA + 1-acyl-sn-glycero-3-phosphocholine = CoA + 1,2-diacyl-sn-glycero-3-phosphocholine (lung enzyme displays an iso-ping-pong mechanism); Oryctolagus cuniculus [Choy 1992, Arche 1987]

Natural substrates and products:
- Golgi membrane tubule formation can result from increasing the content of lysophospholipids in membranes, either by stimulation of a phospholipase A2 or by inhibition of an lysophosphatidylcholine acyltransferase. The two opposing enzyme activities may help to coordinately regulate Golgi membrane shape and tubule formation; Rattus norvegicus [Drecktrah 2003]
- LPCAT3 is critical for introduction of polyunsaturated fatty acids (PUFAs), especially arachidonic acid (20:4) at the sn-2 position of various LPLs, generating various types of arachidonoyl phospholipids; Mus musculus [Kawana 2019]
- LPCAT4 has lysophosphatidylethanolamine acyltransferase as well as LPCAT activity. LPCAT uses lysophosphatidylcholine (LPC) as a substrate to generate phosphatidylcholine. Preference of LPCAT4 for oleoyl-CoA during chondrogenic differentiation. LPCAT4 does not prefer linoleoyl-, (5Z,8Z,11Z,14Z)-eicosatetraenoyl-, or docosahexaenoyl-CoA. Analysis of the fatty acid composition of whole cell lysates; Mus musculus [Shindou 2017]
- LYCAT introduces stearic acid (18:0) selectively at the sn-1 position of lysophosphatidylinositol (LPI). The enzyme also catalyzes the reacylation of lysocardiolipin to cardiolipin; Mus musculus [Kawana 2019]
- a linear incorporation of labeled fatty acyl CoA into dipalmitoyl phosphatidylcholine (PC) indicated that lysophosphatidylcholine generated by Prdx6 PLA2 activity remains bound to the enzyme for the reacylation reaction; Mus musculus, Mus musculus C57BL/6J [Fisher 2016]
- a linear incorporation of labeled fatty acyl CoA into dipalmitoyl phosphatidylcholine (PC) indicates that lysophosphatidylcholine generated by Prdx6 PLA2 activity remains bound to the enzyme for the reacylation reaction; Homo sapiens, Rattus norvegicus [Fisher 2016]
- enzyme LPCAT1 directly interacts with StarD10 protein, amino acids 79-271 of LPCAT1 and the steroidogenic acute regulatory protein-related lipid transfer (START) domain of START domain-containing protein 10 (StarD10) are sufficient for this interaction. The enzyme also interacts with StarD7-I but not StarD7-II or StarD2/PCTP transfer protein; Mus musculus, Mus musculus FVB/N [Lin 2015]
- histone H4 protein is subject to palmitoylation catalyzed by Lpcat1 in a calcium-regulated manner. Cytosolic Lpcat1 shifts into the nucleus in lung epithelia in response to exogenous Ca2+. Nuclear Lpcat1 colocalizes with and binds to histone H4, where it catalyzes histone H4 palmitoylation. Residue Ser47 within histone H4 serves as a putative acceptor site, indicative of Lpcat1-mediated O-palmitoylation. Lpcat1 knock-down or expression of a histone H4 Ser47A mutant protein in cells decreases cellular mRNA synthesis; Mus musculus [Zou 2011]
- inhibition of Golgi complex-associated LPAT activity by the drug CI-976 stimulates Golgi tubule formation and subsequent redistribution of resident Golgi proteins to the endoplasmic reticulum, affecting secretory and endocytic membrane trafficking pathways, overview; Homo sapiens, Rattus norvegicus [Chambers 2005]
- priming of Mono-Mac 6 cells by IFNgamma appears to involve LPCAT; Homo sapiens [Neville 2005]
- the enzyme is involved in dipalmitoylphosphatidylcholine synthesis; Mus musculus, Rattus norvegicus [Chen 2006]
- the enzyme may mediate the priming reactions of monocytes to the cytokine interferon-gamma. The enzyme might also effect the responses of monocytes to the bacterial agent lipopolysaccharide that may be important in the development of sepsis; Homo sapiens [Jackson 2004]
- the enzyme synthesizes phosphatidylcholine in pulmonary surfactant and plays a pivotal role in respiratory physiology and in membrane biogenesis; Mus musculus [Nakanishi 2006]
- the specificity of the enzyme may respresent a barrier to the incorporation of medium-chain fatty acids at the sn-2 position of triacylglycerol; Brassica napus [Furukawa-Stoffer 2003]
- with the different seed microsomal fractions, substrate specificity, overview. Gondoyl-CoA and erucoyl-CoA, which are not accepted by CsLPCATs. The most preferred acyl donor in the assays with the microsomal fraction of the 24 and 31 days-after-flowering (DAF) seeds is linoleoyl-CoA, at 17 DAF alpha-linolenoyl-CoA is preferred. The activity of the backward reactions of the CsLPCATs in seed microsomal fractions is generally the highest at 17 DAF. Low activity with sn-2-O-glycero-3-phosphocholines (cf. EC 2.3.1.62); Camelina sativa [Klinska 2019]
- 1-palmitoyl-2-lysophosphatidylcholine + arachidonoyl-CoA -> 1-palmitoyl-2-arachidonoylphosphatidylcholine + CoA; Drosophila melanogaster [Steinhauer 2009]
- 1-palmitoyl-2-lysophosphatidylcholine + linoleoyl-CoA -> 1-palmitoyl-2-linoleoylphosphatidylcholine + CoA; Drosophila melanogaster [Steinhauer 2009]
- 1-palmitoyl-2-lysophosphatidylcholine + oleoyl-CoA -> 1-palmitoyl-2-oleoylphosphatidylcholine + CoA; Drosophila melanogaster [Steinhauer 2009]
- 1-palmitoyl-2-lysophosphatidylcholine + palmitoyl-CoA -> 1,2-dipalmitoylphosphatidylcholine + CoA; Drosophila melanogaster [Steinhauer 2009]
- acyl-CoA + 1-acyl-lysophosphatidylcholine -> CoA + 1,2-diacyl-lysophosphatidylcholine; Mus musculus [Kawana 2019]
- acyl-CoA + 1-acyl-lysophosphatidylethanolamine -> CoA + 1,2-diacyl-lysophosphatidylethanolamine; Arabidopsis thaliana [Moncada 2017]
- acyl-CoA + 1-acyl-lysophosphatidylglycerol -> CoA + 1,2-diacyl-lysophosphatidylglycerol; Arabidopsis thaliana [Moncada 2017]
- acyl-CoA + 1-acyl-lysophosphatidylinositol -> CoA + 1,2-diacyl-lysophosphatidylinositol; Arabidopsis thaliana [Moncada 2017]
- acyl-CoA + 1-acyl-lysophosphatidylserine -> CoA + 1,2-diacyl-lysophosphatidylserine; Arabidopsis thaliana [Moncada 2017]
- acyl-CoA + 1-acyl-sn-glycero-3-phosphocholine -> CoA + 1,2-diacyl-sn-glycero-3-phosphocholine; Homo sapiens, Rattus norvegicus, Mus musculus, Mus musculus FVB/N, Carthamus tinctorius [Ishibashi 2013, Yamazaki 2013, Lin 2015, Taniguchi 2015, Lager 2015]
- acyl-CoA + 1-acyl-sn-glycero-3-phosphocholine -> CoA + 1,2-diacyl-sn-glycero-3-phosphocholine (determines composition of phosphocholine in myocardium); Bos taurus [Sanjanwala 1988]
- acyl-CoA + 1-acyl-sn-glycero-3-phosphocholine -> CoA + 1,2-diacyl-sn-glycero-3-phosphocholine (participates in deacylation/reacylation cycle of cell membranes); Rattus norvegicus, Bos taurus [Koshlukova 1992, Deka 1986]
- acyl-CoA + 1-acyl-sn-glycero-3-phosphocholine <=> CoA + 1,2-diacyl-sn-glycero-3-phosphocholine (phosphatidylcholine is the major site for polyunsaturated fatty acid synthesis); Linum usitatissimum [Pan 2015]
- acyl-CoA + 1-acyl-sn-glycero-3-phosphoethanolamine -> CoA + 1,2-diacyl-sn-glycero-3-phosphoethanolamine; Mus musculus [Shindou 2017]
- acyl-CoA + 1-acyl-sn-lysophosphatidylcholine -> CoA + 1,2-diacyl-sn-lysophosphatidylcholine; Mus musculus, Homo sapiens [Kawana 2019]
- acyl-CoA + 2-acyl-sn-lysophosphatidylglycerol -> CoA + 1,2-diacyl-sn-lysophosphatidylglycerol; Mus musculus [Kawana 2019]
- alpha-linolenoyl-CoA + 1-oleoyl-lysophosphatidylcholine <=> CoA + 1-oleoyl-2-alpha-linolenoyl-lysophosphatidylcholine; Camelina sativa [Klinska 2019]
- alpha-linolenoyl-CoA + 1-oleoyl-sn-glycero-3-phosphocholine <=> CoA + 1-oleoyl-2-alpha-linolenoyl-sn-glycero-3-phosphocholine; Camelina sativa [Klinska 2019]
- arachidonoyl-CoA + 1-acyl-lysophosphatidylcholine -> CoA + 1-acyl-2-arachidonoyl-lysophosphatidylcholine (preferred substrate); Mus musculus [Kita 2019]
- arachidonoyl-CoA + 1-acyl-sn-glycero-3-phosphocholine -> CoA + 1-acyl-2-arachidonoyl-sn-glycero-3-phosphocholine; Homo sapiens, Mus musculus [Singh 2017]
- docosahexaenoyl-CoA + 1-acyl-sn-glycero-3-phosphoethanolamine -> CoA + 1-acyl-2-docosahexaenoyl-sn-glycero-3-phosphoethanolamine; Mus musculus [Eto 2020]
- linoleoyl-CoA + 1-oleoyl-lysophosphatidylcholine <=> CoA + 1-oleoyl-2-linoleoyl-lysophosphatidylcholine; Camelina sativa [Klinska 2019]
- linoleoyl-CoA + 1-oleoyl-sn-glycero-3-phosphocholine <=> CoA + 1-oleoyl-2-linoleoyl-sn-glycero-3-phosphocholine; Camelina sativa [Klinska 2019]
- oleoyl-CoA + 1-acyl-sn-glycero-3-phosphoethanolamine -> CoA + 1-acyl-2-oleoyl-sn-glycero-3-phosphoethanolamine; Mus musculus [Shindou 2017]
- oleoyl-CoA + 1-oleoyl-lysophosphatidic acid <=> CoA + 1,2-dioleoyl-sn-lysophosphatidic acid; Arabidopsis thaliana [Jasieniecka-Gazarkiewicz 2016]
- oleoyl-CoA + 1-oleoyl-sn-glycero-3-phosphocholine <=> CoA + 1,2-dioleoyl-lysophosphatidylcholine; Camelina sativa [Klinska 2019]
- oleoyl-CoA + 1-oleoyl-sn-glycero-3-phosphocholine <=> CoA + 1,2-dioleoyl-sn-glycero-3-phosphocholine; Camelina sativa [Klinska 2019]

References:
[Yamada 1977] Yamada, K.; Okuyama, H.; Endo, Y.; Ikezawa, H. Acyltransferase systems involved in phospholipid metabolism in Saccharomyces cerevisiae (1977), Arch. Biochem. Biophys., 183, 281-289.
[Yamashita 1981] Yamashita, S.; Hosaka, K.; Miki, Y.; Numa, S. Glycerolipid acyltransferases from rat liver: 1-acylglycerophosphate acyltransferase, 1-acylglycerophosphorylcholine acyltransferase, and diacylglycerol acyltransferase (1981), Methods Enzymol., 71, 528-536.
[Koshlukova 1992] Koshlukova, S.; Momchilova-Pankova, A.; Markovska, T.; Kumanov, K. Phospholipid dependence of rat liver microsomal acyl:CoA synthetase and acyl-CoA:1-acyl-sn-glycero-3-phosphocholine O-acyltransferase (1992), J. Membr. Biol., 127, 113-119.
[Livermore 1988] Livermore, R.C.; Hazel, J.R. Properties of microsomal acyl-CoA:lysophosphatidylcholine acyltransferase from liver of thermally acclimated rainbow trout, Salmo gairdneri (1988), J. Comp. Physiol. B, 158, 363-368.
[Estrada 1985] Estrada, P.; Acebal, C.; Arche, R. Substrate selectivity of acyl-CoA:lysolecithin acyltransferase from rabbit lung (1985), Mol. Cell. Biochem., 69, 49-54.
[Estrada 1984] Estrada, P.; Acebal, C.; Bauluz, C.; Casals, C.; Arche, R. Influence of temperature on stability and activity of lysolecithin acyltransferase and acyl-CoA hydrolase from rabbit lung (1984), Biochem. Int., 8, 339-346.
[Gavino 1982] Gavino, V.C.; Deamer, D.W. Purification of acyl CoA:1-acyl-sn-glycero-3-phosphorylcholine acyltransferase (1982), J. Bioenerg. Biomembr., 14, 513-526.
[Waku 1977] Waku, K.; Nakazawa, Y. Regulation of the fatty acid composition of alkyl ether phospholipid in Ehrlich ascites tumor cells. The substrate specificities of 1-O-alkylglycerol 3-phosphate and 1-O-alkylglycero-3-phosphocholine acyltransferases (1977), J. Biochem., 82, 1779-1784.
[Lands 1965] Lands, W.E.M.; Hart, P. Metabolism of glycerolipids. VI. Specificities of acyl-CoA: phospholipid acyltransferases (1965), J. Biol. Chem., 240, 1905-1911.
[Weltzien 1979] Weltzien, H.U.; Richter, G.; Ferber, E. Detergent properties of water-soluble choline phosphatides. Selective solubilization of acyl-CoA:lysolecithin acyltransferase from thymocyte plasma membranes (1979), J. Biol. Chem., 254, 3652-3657.
[Wise 1980] Wise, R.W.; Sun, G.Y.; MacQuarrie, R. The kinetic properties of oleoyl-CoA:1-acyl-sn-glycero-3-phosphocholine O-acyltransferase from mouse-brain microsomes (1980), Eur. J. Biochem., 109, 201-206.
[Choy 1992] Choy, P.C.; Tardi, P.G.; Mukherjee, J.J. Lysophosphatidylcholine acyltransferase (1992), Methods Enzymol., 209, 80-86.
[Needleman 1985] Needleman, P.; Wyche, A.; Sprecher, H.; Elliott, W.J.; Evers, A. A unique cardiac cytosolic acyltransferase with preferential selectivity for fatty acids that form cyclooxygenase/lipoxygenase metabolites and reverse essential fatty acid deficiency (1985), Biochim. Biophys. Acta, 836, 267-273.
[Arche 1987] Arche, R.; Estrada, P.; Acebal, C. The kinetic mechanism of acyl-CoA:lysolecithin acyltransferase from rabbit lung (1987), Arch. Biochem. Biophys., 257, 131-139.
[Deka 1986] Deka, N.; Sun, G.Y.; MacQuarrie, R. Purification and properties of acyl-CoA:1-acyl-sn-glycero-3-phosphocholine-O-acyltransferase from bovine brain microsomes (1986), Arch. Biochem. Biophys., 246, 554-563.
[Sanjanwala 1988] Sanjanwala, M.; Sun, G.Y.; Cutrera, M.A.; MacQuarrie, R. Acylation of lysophosphatidylcholine in bovine heart muscle microsomes: purification and kinetic properties of acyl-CoA: 1-acyl-sn-glycero-3-phosphocholine O-acyltransferase (1988), Arch. Biochem. Biophys., 265, 476-483.
[Sanjanwala 1989] Sanjanwala, M.; Sun, G.Y.; MacQuarrie, R. Purification and kinetic properties of lysophosphatidylinositol acyltransferase from bovine heart muscle microsomes and comparison with lysophosphatidylcholine acyltransferase (1989), Arch. Biochem. Biophys., 271, 407-413.
[Baker 1981] Baker, R.R.; Chang, H.Y. A comparison of lysophosphatidylcholine acyltransferase activities in neuronal nuclei and microsomes isolated from immature rabbit cerebral cortex (1981), Biochim. Biophys. Acta, 666, 223-229.
[Arthur 1987] Arthur, G.; Page, L.L.; Zaborniak, C.L.; Choy, P.C. The acylation of lysophosphoradylglycerocholines in guinea-pig heart mitochondria (1987), Biochem. J., 242, 171-175.
[Hill 1968] Hill, E.E.; Lands, W.E.M. Incorporation of long-chain and polyunsaturated acids into phosphatidate and phosphatidylcholine (1968), Biochim. Biophys. Acta, 152, 645-648.
[Bouroudian 1988] Bouroudian, M.; Chautan, M.; Termine, E.; Lafont, H.; Nalbone, G. Use of a silicic acid microcolumn to assay acyl-CoA: lysophosphatidylcholine acyltransferase (1988), Biochim. Biophys. Acta, 960, 253-256.
[Holub 1980] Holub, B.J.; Piekarski, J.; Possmayer, F. Relative suitability of 1-palmitoyl and 1-stearoyl homologues of 1-acyl-sn-glycerylphosphorylcholine and different acyl donors for phosphatidylcholine synthesis via acyl-CoA:1-acyl-sn-glycero-3-phosphorylcholine acyltransferase in rat lung microsomes (1980), Can. J. Biochem., 58, 434-439.
[Van den Bosch 1967] Van den Bosch, H.; Van Golde, L.M.G.; Eibl, H.; Van Deenen, L.L.M. The acylation of 1-acylglycero-3-phosphorylcholines by rat-liver microsomes (1967), Biochim. Biophys. Acta, 144, 613-623.
[Yamashita 1975] Yamashita, S.; Nakaya, N.; Miki, Y.; Numa, S. Separation of 1-acylglycerolphosphate acyltransferase and 1-acylglycerolphosphorylcholine acyltransferase of rat liver microsomes (1975), Proc. Natl. Acad. Sci. USA, 72, 600-603.
[Miki 1977] Miki, Y.; Hosaka, K.; Yamashita, S.; Handa, H.; Numa, S. Acyl-acceptor specificities of 1-acylglycerolphosphate acyltransferase and 1-acylglycerophosphorylcholine acyltransferase resolved from rat liver microsomes (1977), Eur. J. Biochem., 81, 433-441.
[Holub 1979] Holub, B.J.; Macnaughton, J.A.; Piekarski, J. Synthesis of 1-palmitoyl and 1-stearoyl phosphatidylcholines from mixtures of acyl acceptors via acyl-CoA:1-acyl-sn-glycero-3-phosphorylcholine acyltransferase in liver microsomes (1979), Biochim. Biophys. Acta, 572, 413-422.
[Hasegawa-Sasaki 1980] Hasegawa-Sasaki, H.; Ohno, K. Extraction and partial purification of acyl-CoA:1-acyl-sn-glycero-3-phosphocholine acyltransferase from rat liver microsomes (1980), Biochim. Biophys. Acta, 617, 205-217.
[Renooij 1981] Renooij, W.; Snyder, F. Transmembrane orientation of palmitoyl-CoA: lysophosphatidylcholine acyltransferase in microsomes isolated from an alveolar type II cell adenoma and rat liver (1981), Biochim. Biophys. Acta, 666, 468-474.
[Iritani 1984] Iritani, N.; Ikeda, Y.; Kajitani, H. Selectivities of 1-acylglycerophosphorylcholine acyltransferase and acyl-CoA synthetase for n-3 polyunsaturated fatty acids in platelets and liver microsomes (1984), Biochim. Biophys. Acta, 793, 416-422.
[Momchilova 1991] Momchilova, A.B.; Markovska, T.T.; Koshlukova, S.E.; Koumanov, K.S.; Pankov, R.G. Phospholipid modifications influence acyl-CoA:1-acyl-glycero-3-phosphocholine O-acyltransferase in rat liver plasma membranes (1991), Biochem. Cell Biol., 69, 643-648.
[Yamashita 1973] Yamashita, S.; Hosaka, K.; Numa, S. Acyl-donor specificities of partially purified 1-acylglycerophosphate acyltransferase, 2-acylglycerophosphate acyltransferase and 1-acylglycerophosphorylcholine acyltransferase from rat-liver microsomes (1973), Eur. J. Biochem., 38, 25-31.
[Ezaki 1994] Ezaki, M.; Inoue, Y.; Tomita, I.; Tomita, T. Enhancement of lysolecithin acyltransferase activity by LDL in thrombin-stimulated porcine-cultured endothelial cells (1994), Biochim. Biophys. Acta, 1213, 75-81.
[Alberghina 1995] Alberghina, M.; Lupo, G.; Anfuso, C.D.; el Ghonemy, S.H. Lipid peroxidation inhibits acyl-CoA:-1-acyl-sn-glycero-3-phosphocholine O-acyltransferase but not CTP: phosphocholine cytidylyltransferase activity in rat brain membranes (1995), Neurochem. Int., 26, 477-487.
[Kerkhoff 1996] Kerkhoff, C.; Gehring, L.; Habben, K.; Resch, K.; Kaever, V. Identification of two different lysophosphatidylcholine:acyl-CoA acyltransferases (LAT) in pig spleen with putative distinct topological localization (1996), Biochim. Biophys. Acta, 1302, 249-256.
[Testet 1996] Testet, E.; Bessoule, J.J.; Mongrand, S.; Guillot-Salomon, T.; Cantrel, C.; Cassagne, C. Occurrence of an acyl-CoA:1-acylglycerophosphorylcholine acyltransferase in plant mitochondria (1996), FEBS Lett., 399, 87-91.
[Fyrst 1996] Fyrst, H.; Pham, D.V.; Lubin, B.H.; Kuypers, F.A. Formation of vesicles by the action of acyl-CoA:1-acyllsophosphatidylcholine acyltransferase from rat liver microsomes: optimal solubilization conditions and analysis of lipid composition and enzyme activity (1996), Biochemistry, 35, 2644-2650.
[Choy 1997] Choy, P.C.; Skrzypczak, M.; Lee, D.; Jay, F.T. Acyl-GPC and alkenyl/alkyl-GPC:acyl-CoA acyltransferases (1997), Biochim. Biophys. Acta, 1348, 124-133.
[Castagnet 1997] Castagnet, P.I.; Giusto, N.M. Acyl-CoA:lysophosphatidylcholine acyltransferase activity in bovine retina rod outer segments (1997), Arch. Biochem. Biophys., 340, 124-134.
[Richard 1998] Richard, M.G.; McMaster, C.R. Lysophosphatidylcholine acyltransferase activity in Saccharomyces cerevisiae: regulation by a high-affinity Zn2+ binding site (1998), Lipids, 33, 1229-1234.
[Gehring 1998] Gehring, L.; Haase, D.; Habben, K.; Kerkhoff, C.; Meyer, H.H.; Kaever, V. Synthesis of an unsaturated fatty acid analog (18-(4'-azido-2'-hydroxybenzoylamino)-oleic acid) and its interaction with lysophosphatidylcholine: acyl-CoA-O-acyltransferase (1998), J. Lipid Res., 39, 1118-1126.
[Kerkhoff 1998] Kerkhoff, C.; Habben, K.; Gehring, L.; Resch, K.; Kaever, V. Substrate specificity of acyl-CoA:lysophospholipid acyltransferase (LAT) from pig spleen (1998), Arch. Biochem. Biophys., 351, 220-226.
[Akermoum 2000] Akermoum, M.; Testet, E.; Cassagne, C.; Bessoule, J.J. Solubilization of the plastidial lysophosphatidylcholine acyltransferase from Allium porrum leaves: towards plants devoid of eukaryotic plastid lipids? (2000), Biochem. Soc. Trans., 28, 713-715.
[Fraser 2000] Fraser, T.; Stobart, K. Partial purification and photoaffinity labelling of sunflower acyl-CoA:lysophosphatidylcholine acyltransferase (2000), Biochem. Soc. Trans., 28, 715-718.
[Rusnak 2000] Rusnak, A.; Coghlan, G.; Zelinski, T.; Hatch, G.M. Incorporation of fatty acids into phosphatidylcholine is reduced during storage of human erythrocytes: evidence for distinct lysophosphatidylcholine acyltransferases (2000), Mol. Cell. Biochem., 213, 137-143.
[Akermoun 2002] Akermoun, M.; Testet, E.; Cassagne, C.; Bessoule, J.J. Inhibition of the plastidial phosphatidylcholine synthesis by silver, copper, lead and mercury induced by formation of mercaptides with the lyso-PC acyltransferase (2002), Biochim. Biophys. Acta, 1581, 21-28.
[Chambers 2004] Chambers, K.; Brown, W.J. Characterization of a novel CI-976-sensitive lysophospholipid acyltransferase that is associated with the Golgi complex (2004), Biochem. Biophys. Res. Commun., 313, 681-686.
[Testet 2005] Testet, E.; Laroche-Traineau, J.; Noubhani, A.; Coulon, D.; Bunoust, O.; Camougrand, N.; Manon, S.; Lessire, R.; Bessoule, J.J. Ypr140wp, 'the yeast tafazzin', displays a mitochondrial lysophosphatidylcholine (lyso-PC) acyltransferase activity related to triacylglycerol and mitochondrial lipid synthesis (2005), Biochem. J., 387, 617-626.
[Neville 2005] Neville, N.T.; Parton, J.; Harwood, J.L.; Jackson, S.K. The activities of monocyte lysophosphatidylcholine acyltransferase and coenzyme A-independent transacylase are changed by the inflammatory cytokines tumor necrosis factor alpha and interferon gamma (2005), Biochim. Biophys. Acta, 1733, 232-238.
[Jackson 2004] Jackson, S.K.; Parton, J. Lysophospholipid acyltransferases in monocyte inflammatory responses and sepsis (2004), Immunobiology, 209, 31-38.
[Yang 2004] Yang, Y.; Cao, J.; Shi, Y. Identification and characterization of a gene encoding human LPGAT1, an endoplasmic reticulum-associated lysophosphatidylglycerol acyltransferase (2004), J. Biol. Chem., 279, 55866-55874.
[Furukawa-Stoffer 2003] Furukawa-Stoffer, T.L.; Boyle, R.M.; Thomson, A.L.; Sarna, M.A.; Weselake, R.J. Properties of lysophosphatidylcholine acyltransferase from Brassica napus cultures (2003), Lipids, 38, 651-656.
[Drecktrah 2003] Drecktrah, D.; Chambers, K.; Racoosin, E.L.; Cluett, E.B.; Gucwa, A.; Jackson, B.; Brown, W.J. Inhibition of a Golgi complex lysophospholipid acyltransferase induces membrane tubule formation and retrograde trafficking (2003), Mol. Biol. Cell, 14, 3459-3469.
[Nakanishi 2006] Nakanishi, H.; Shindou, H.; Hishikawa, D.; Harayama, T.; Ogasawara, R.; Suwabe, A.; Taguchi, R.; Shimizu, T. Cloning and characterization of mouse lung-type acyl-CoA:lysophosphatidylcholine acyltransferase 1 (LPCAT1). Expression in alveolar type II cells and possible involvement in surfactant production (2006), J. Biol. Chem., 281, 20140-20147.
[Chambers 2005] Chambers, K.; Judson, B.; Brown, W.J. A unique lysophospholipid acyltransferase (LPAT) antagonist, CI-976, affects secretory and endocytic membrane trafficking pathways (2005), J. Cell Sci., 118, 3061-3071.
[Chen 2006] Chen, X.; Hyatt, B.A.; Mucenski, M.L.; Mason, R.J.; Shannon, J.M. Identification and characterization of a lysophosphatidylcholine acyltransferase in alveolar type II cells (2006), Proc. Natl. Acad. Sci. USA, 103, 11724-11729.
[Zhao 2008] Zhao, Y.; Chen, Y.Q.; Bonacci, T.M.; Bredt, D.S.; Li, S.; Bensch, W.R.; Moller, D.E.; Kowala, M.; Konrad, R.J.; Cao, G. Identification and characterization of a major liver lysophosphatidylcholine acyltransferase (2008), J. Biol. Chem., 283, 8258-8265.
[Kazachkov 2008] Kazachkov, M.; Chen, Q.; Wang, L.; Zou, J. Substrate preferences of a lysophosphatidylcholine acyltransferase highlight its role in phospholipid remodeling (2008), Lipids, 43, 895-902.
[Cheng 2009] Cheng, L.; Han, X.; Shi, Y. A regulatory role of LPCAT1 in the synthesis of inflammatory lipids, PAF and LPC, in the retina of diabetic mice (2009), Am. J. Physiol. Endocrinol. Metab., 297, E1276-E1282.
[Matsuda 2008] Matsuda, S.; Inoue, T.; Lee, H.C.; Kono, N.; Tanaka, F.; Gengyo-Ando, K.; Mitani, S.; Arai, H. Member of the membrane-bound O-acyltransferase (MBOAT) family encodes a lysophospholipid acyltransferase with broad substrate specificity (2008), Genes Cells, 13, 879-888.
[Cao 2008] Cao, J.; Shan, D.; Revett, T.; Li, D.; Wu, L.; Liu, W.; Tobin, J.F.; Gimeno, R.E. Molecular identification of a novel mammalian brain isoform of acyl-CoA:lysophospholipid acyltransferase with prominent ethanolamine lysophospholipid acylating activity, LPEAT2 (2008), J. Biol. Chem., 283, 19049-19057.
[Gijon 2008] Gijon, M.A.; Riekhof, W.R.; Zarini, S.; Murphy, R.C.; Voelker, D.R. Lysophospholipid acyltransferases and arachidonate recycling in human neutrophils (2008), J. Biol. Chem., 283, 30235-30245.
[Shindou 2009] Shindou, H.; Shimizu, T. Acyl-CoA:lysophospholipid acyltransferases (2009), J. Biol. Chem., 284, 1-5.
[Perez-Chacon 2010] Perez-Chacon, G.; Astudillo, A.M.; Ruiperez, V.; Balboa, M.A.; Balsinde, J. Signaling role for lysophosphatidylcholine acyltransferase 3 in receptor-regulated arachidonic acid reacylation reactions in human monocytes (2010), J. Immunol., 184, 1071-1078.
[Jain 2009] Jain, S.; Zhang, X.; Khandelwal, P.J.; Saunders, A.J.; Cummings, B.S.; Oelkers, P. Characterization of human lysophospholipid acyltransferase 3 (2009), J. Lipid Res., 50, 1563-1570.
[Harayama 2009] Harayama, T.; Shindou, H.; Shimizu, T. Biosynthesis of phosphatidylcholine by human lysophosphatidylcholine acyltransferase 1 (2009), J. Lipid Res., 50, 1824-1831.
[Mansilla 2009] Mansilla, F.; da Costa, K.A.; Wang, S.; Kruh?ffer, M.; Lewin, T.M.; Orntoft, T.F.; Coleman, R.A.; Birkenkamp-Demtroeder, K. Lysophosphatidylcholine acyltransferase 1 (LPCAT1) overexpression in human colorectal cancer (2009), J. Mol. Med., 87, 85-97.
[Steinhauer 2009] Steinhauer, J.; Gijon, M.A.; Riekhof, W.R.; Voelker, D.R.; Murphy, R.C.; Treisman, J.E. Drosophila lysophospholipid acyltransferases are specifically required for germ cell development (2009), Mol. Biol. Cell, 20, 5224-5235.
[Jackson 2008] Jackson, S.K.; Abate, W.; Tonks, A.J. Lysophospholipid acyltransferases: novel potential regulators of the inflammatory response and target for new drug discovery (2008), Pharmacol. Ther., 119, 104-114.
[Hishikawa 2008] Hishikawa, D.; Shindou, H.; Kobayashi, S.; Nakanishi, H.; Taguchi, R.; Shimizu, T. Discovery of a lysophospholipid acyltransferase family essential for membrane asymmetry and diversity (2008), Proc. Natl. Acad. Sci. USA, 105, 2830-2835.
[Soupene 2008] Soupene, E.; Fyrst, H.; Kuypers, F. Mammalian acyl-CoA:lysophosphatidylcholine acyltransferase enzymes (2008), Proc. Natl. Acad. Sci. USA, 105, 88-93.
[Morimoto 2010] Morimoto, R.; Shindou, H.; Oda, Y.; Shimizu, T. Phosphorylation of lysophosphatidylcholine acyltransferase 2 at Ser34 enhances platelet-activating factor production in endotoxin-stimulated macrophages (2010), J. Biol. Chem., 285, 29857-29862.
[Moessinger 2011] Moessinger, C.; Kuerschner, L.; Spandl, J.; Shevchenko, A.; Thiele, C. Human lysophosphatidylcholine acyltransferases 1 and 2 are located in lipid droplets where they catalyze the formation of phosphatidylcholine (2011), J. Biol. Chem., 286, 21330-21339.
[Zou 2011] Zou, C.; Ellis, B.M.; Smith, R.M.; Chen, B.B.; Zhao, Y.; Mallampalli, R.K. Acyl-CoA:lysophosphatidylcholine acyltransferase I (Lpcat1) catalyzes histone protein O-palmitoylation to regulate mRNA synthesis (2011), J. Biol. Chem., 286, 28019-28025.
[Bridges 2010] Bridges, J.P.; Ikegami, M.; Brilli, L.L.; Chen, X.; Mason, R.J.; Shannon, J.M. LPCAT1 regulates surfactant phospholipid synthesis and is required for transitioning to air breathing in mice (2010), J. Clin. Invest., 120, 1736-1748.
[Zhang 2012] Zhang, H.; Damude, H.G.; Yadav, N.S. Three diacylglycerol acyltransferases contribute to oil biosynthesis and normal growth in Yarrowia lipolytica (2012), Yeast, 29, 25-38.
[Ishibashi 2013] Ishibashi, M.; Varin, A.; Filomenko, R.; Lopez, T.; Athias, A.; Gambert, P.; Blache, D.; Thomas, C.; Gautier, T.; Lagrost, L.; Masson, D. Liver X receptor regulates arachidonic acid distribution and eicosanoid release in human macrophages: a key role for lysophosphatidylcholine acyltransferase 3 (2013), Arterioscler. Thromb. Vasc. Biol., 33, 1171-1179.
[Yamazaki 2013] Yamazaki, Y.; Yasuda, K.; Matsuyama, T.; Ishihara, T.; Higa, R.; Sawairi, T.; Yamaguchi, M.; Egi, M.; Akai, S.; Miyase, T.; Ikari, A.; Miwa, M.; Sugatani, J. A Penicillium sp. F33 metabolite and its synthetic derivatives inhibit acetyl-CoA:1-O-alkyl-sn-glycero-3-phosphocholine acetyltransferase (a key enzyme in platelet-activating factor biosynthesis) and carrageenan-induced paw edema in mice (2013), Biochem. Pharmacol., 86, 632-644.
[Pan 2015] Pan, X.; Chen, G.; Kazachkov, M.; Greer, M.S.; Caldo, K.M.; Zou, J.; Weselake, R.J. In vivo and in vitro evidence for biochemical coupling of reactions catalyzed by lysophosphatidylcholine acyltransferase and diacylglycerol acyltransferase (2015), J. Biol. Chem., 290, 18068-18078.
[Lin 2015] Lin, S.; Ikegami, M.; Moon, C.; Naren, A.P.; Shannon, J.M. Lysophosphatidylcholine acyltransferase 1 (LPCAT1) specifically interacts with phospholipid transfer protein starD10 to facilitate surfactant phospholipid trafficking in alveolar type II cells (2015), J. Biol. Chem., 290, 18559-18574.
[Taniguchi 2015] Taniguchi, K.; Hikiji, H.; Okinaga, T.; Hashidate-Yoshida, T.; Shindou, H.; Ariyoshi, W.; Shimizu, T.; Tominaga, K.; Nishihara, T. Essential role of lysophosphatidylcholine acyltransferase 3 in the induction of macrophage polarization in PMA-treated U937 cells (2015), J. Cell. Biochem., 116, 2840-2848.
[Lager 2015] Lager, I.; Glab, B.; Eriksson, L.; Chen, G.; Banas, A.; Stymne, S. Novel reactions in acyl editing of phosphatidylcholine by lysophosphatidylcholine transacylase (LPCT) and acyl-CoA:glycerophosphocholine acyltransferase (GPCAT) activities in microsomal preparations of plant tissues (2015), Planta, 241, 347-358.
[Moncada 2017] Moncada, R.M.; Blackshear, K.J.; Garrett, T.A. The Arabidopsis thaliana lysophospholipid acyltransferase At1g78690p acylates lysocardiolipins (2017), Biochem. Biophys. Res. Commun., 493, 340-345 .
[Eto 2020] Eto, M.; Shindou, H.; Yamamoto, S.; Tamura-Nakano, M.; Shimizu, T. Lysophosphatidylethanolamine acyltransferase 2 (LPEAT2) incorporates DHA into phospholipids and has possible functions for fatty acid-induced cell death (2020), Biochem. Biophys. Res. Commun., 526, 246-252 .
[Kawana 2019] Kawana, H.; Kano, K.; Shindou, H.; Inoue, A.; Shimizu, T.; Aoki, J. An accurate and versatile method for determining the acyl group-introducing position of lysophospholipid acyltransferases (2019), Biochim. Biophys. Acta, 1864, 1053-1060 .
[Kita 2019] Kita, Y.; Shindou, H.; Shimizu, T. Cytosolic phospholipase A2 and lysophospholipid acyltransferases (2019), Biochim. Biophys. Acta, 1864, 838-845 .
[Akagi 2016] Akagi, S.; Kono, N.; Ariyama, H.; Shindou, H.; Shimizu, T.; Arai, H. Lysophosphatidylcholine acyltransferase 1 protects against cytotoxicity induced by polyunsaturated fatty acids (2016), FASEB J., 30, 2027-2039 .
[Du 2019] Du, X.; Hu, J.; Zhang, Q.; Liu, Q.; Xiang, X.; Dong, J.; Lou, B.; He, S.; Gu, X.; Cao, Y.; Li, Y.; Ding, T. A novel assay for measuring recombinant human lysophosphatidylcholine acyltransferase 3 activity (2019), FEBS open bio, 9, 1734-1743 .
[Beilstein 2017] Beilstein, F.; Lemasson, M.; Pene, V.; Rainteau, D.; Demignot, S.; Rosenberg, A.R. Lysophosphatidylcholine acyltransferase 1 is downregulated by hepatitis C virus impact on production of lipo-viro-particles (2017), Gut, 66, 2160-2169 .
[Singh 2017] Singh, A.B.; Liu, J. Identification of hepatic lysophosphatidylcholine acyltransferase 3 as a novel target gene regulated by peroxisome proliferator-activated receptor delta (2017), J. Biol. Chem., 292, 884-897 .
[Fisher 2016] Fisher, A.B.; Dodia, C.; Sorokina, E.M.; Li, H.; Zhou, S.; Raabe, T.; Feinstein, S.I. A novel lysophosphatidylcholine acyl transferase activity is expressed by peroxiredoxin 6 (2016), J. Lipid Res., 57, 587-596 .
[Jasieniecka-Gazarkiewicz 2016] Jasieniecka-Gazarkiewicz, K.; Demski, K.; Lager, I.; Stymne, S.; Banas, A. Possible role of different yeast and plant lysophospholipid acyl-CoA acyltransferases (LPLATs) in acyl remodelling of phospholipids (2016), Lipids, 51, 15-23 .
[Klinska 2019] Klinska, S.; Jasieniecka-Gazarkiewicz, K.; Banas, A. Acyl-CoA lysophosphatidylcholine acyltransferases (LPCATs) of Camelina sativa seeds biochemical properties and function (2019), Planta, 250, 1655-1670 .
[Shindou 2017] Shindou, H.; Shimizu, T.; Okinaga, T.; Seta, Y.; Tominaga, K.; Nishihara, T. Lysophosphatidylcholine acyltransferase 4 is involved in chondrogenic differentiation of ATDC5 cells (2017), Sci. Rep., 7, 16701 .